Fatal infantile cardioencephalomyopathy
KEGG disease H01200
Category: Inherited metabolic disorder

Fatal infantile cardioencephalomyopathy (CEMCOX) is a disorder of the mitochondrial respiratory chain characterized by neonatal progressive muscular hypotonia and cardiomyopathy because of severe cytochrome c oxidase deficiency. Mutations in the SCO2 and COX15 gene causing cytochrome c oxidase deficiency have been reported in patients with fatal infantile cardioencephalomyopathy.

Genes:
* (CEMCOX1) SCO2 (synthesis of cytochrome C oxidase 2)
* (CEMCOX2) COX15 (cytochrome c oxidase assembly factor COX15)
* (CEMCOX3) COA5 (cytochrome c oxidase assembly factor 5)
* (CEMCOX4) COA6 (cytochrome c oxidase assembly factor 6)

Pathways:
* Oxidative phosphorylation (hsa00190)

Parent group:
* Cytochrome c oxidase (COX) deficiency
* Mitochondrial disease

Classification:
* Human diseases in ICD-11 classification > 08 Diseases of the nervous system > Diseases of neuromuscular junction or muscle > Primary disorders of muscles > 8C73  Mitochondrial myopathies

Cross-references:
* ICD-11: 8C73.Y
* MeSH: C565784
* OMIM: 604377 615119 616500 616501

References:
* Knuf M et al. Identification of a novel compound heterozygote SCO2 mutation in cytochrome c oxidase deficient fatal infantile cardioencephalomyopathy. Acta Paediatr 96:130-2 (2007) doi:10.1111/j.1651-2227.2007.00008.x
* Joost K et al. A novel mutation in the SCO2 gene in a neonate with early-onset cardioencephalomyopathy. Pediatr Neurol 42:227-30 (2010) doi:10.1016/j.pediatrneurol.2009.10.004
* Alfadhel M et al. Infantile cardioencephalopathy due to a COX15 gene defect: report and review. Am J Med Genet A 155A:840-4 (2011) doi:10.1002/ajmg.a.33881
* Huigsloot M et al. A mutation in C2orf64 causes impaired cytochrome c oxidase assembly and mitochondrial cardiomyopathy. Am J Hum Genet 88:488-93 (2011) doi:10.1016/j.ajhg.2011.03.002
* Baertling F et al. Mutations in COA6 cause cytochrome c oxidase deficiency and neonatal hypertrophic cardiomyopathy. Hum Mutat 36:34-8 (2015) doi:10.1002/humu.22715
